Organism: Homo sapiens

Steps (the source gives no order; links and order are inferred where one step's product is used by another):

Step 1: Complex assembly
Reaction: WNT3A/FZD5/LRP6 {active} [integral to membrane] + DVL [cytoplasm] => WNT3A/LRP6/FZD5/DVL {active, form 2} [integral to membrane]
Where:
  WNT3A/FZD5/LRP6 {active} = complex of LRP6, WNT3A {S-palmitoyl-L-cysteine at 77, N4-glycosyl-L-asparagine at 87, O-palmitoyl-L-serine at 209, N4-glycosyl-L-asparagine at 298}, FZD5
  DVL = any of DVL3, DVL1, DVL2
  WNT3A/LRP6/FZD5/DVL {active, form 2} = complex of WNT3A {S-palmitoyl-L-cysteine at 77, N4-glycosyl-L-asparagine at 87, O-palmitoyl-L-serine at 209, N4-glycosyl-L-asparagine at 298}, LRP6, DVL, FZD5
PMID: 19561074, 17569865, 18077588, 16263762
Followed by: step 16, step 8, step 13, step 2

Step 2
Reaction: WNT3A/LRP6/FZD5/DVL {active, form 2} => WNT3A/LRP6/FZD5/DVL {active, form 2}
Compartment: integral to membrane
Activated by: the process protein polymerization
PMID: 17529994, 16263762
Followed by: step 3

Step 3
Reaction: WNT3A/LRP6/FZD5/DVL {active, form 2} => WNT3A/LRP6/FZD5/DVL {active, form 2}
Compartment: integral to membrane
Activated by: the process receptor clustering
PMID: 15459103, 17569865
Followed by: step 4

Step 4: Complex assembly
Reaction: WNT3A/LRP6/FZD5/DVL {active, form 2} [integral to membrane] + Axin1/GSK3 [cytoplasm] => WNT3A/LRP6/FZD5/DVL/Axin1/GSK3 {active, form 6} [signalosome]
Where:
  Axin1/GSK3 = complex of GSK3, Axin1
  GSK3 = any of GSK3beta, GSK3alpha
  WNT3A/LRP6/FZD5/DVL/Axin1/GSK3 {active, form 6} = complex of Axin1, WNT3A {S-palmitoyl-L-cysteine at 77, N4-glycosyl-L-asparagine at 87, O-palmitoyl-L-serine at 209, N4-glycosyl-L-asparagine at 298}, LRP6, GSK3 {active}, DVL, FZD5
  GSK3 {active} = any of GSK3beta, GSK3alpha
PMID: 17569865, 18077588, 16341017
Followed by: step 12, step 5

Step 5
Reaction: WNT3A/LRP6/FZD5/DVL/Axin1/GSK3 {active, form 6} => WNT3A/LRP6/FZD5/DVL/Axin1/GSK3 {active, form 8}
Compartment: signalosome
Where:
  WNT3A/LRP6/FZD5/DVL/Axin1/GSK3 {active, form 8} = complex of Axin1, WNT3A {S-palmitoyl-L-cysteine at 77, N4-glycosyl-L-asparagine at 87, O-palmitoyl-L-serine at 209, N4-glycosyl-L-asparagine at 298}, LRP6 {O-phospho-L-serine at 1490}, GSK3 {active}, DVL, FZD5
PMID: 16890161, 16341017
Followed by: step 6

Step 6
Reaction: WNT3A/LRP6/FZD5/DVL/Axin1/GSK3 {active, form 8} => WNT3A/LRP6/FZD5/DVL/Axin1/GSK3 {active, form 3}
Compartment: signalosome
Enzyme or catalyst: CK1 gamma (CSNK1G1) {active} [membrane raft]
Where:
  WNT3A/LRP6/FZD5/DVL/Axin1/GSK3 {active, form 3} = complex of LRP6 {O-phospho-L-serine at 1490, O-phospho-L-threonine at 1493}, GSK3 {active}, Axin1, WNT3A {S-palmitoyl-L-cysteine at 77, N4-glycosyl-L-asparagine at 87, O-palmitoyl-L-serine at 209, N4-glycosyl-L-asparagine at 298}, DVL, FZD5
PMID: 16341016, 18077588, 16341017
Followed by: step 25, step 7

Step 7
Inhibited by: WNT3A/LRP6/FZD5/DVL/Axin1/GSK3 {active, form 3} [signalosome]
PMID: 9312064, 19061640, 12000790, 14966280, 10023673, 9482734

Step 8
Reaction: WNT3A/LRP6/FZD5/DVL {active, form 2} => WNT3A/LRP6/FZD5/DVL {active, form 3}
Compartment: integral to membrane
Enzyme or catalyst: CK1 gamma (CSNK1G1) {active} [membrane raft]
Where:
  WNT3A/LRP6/FZD5/DVL {active, form 3} = complex of WNT3A {S-palmitoyl-L-cysteine at 77, N4-glycosyl-L-asparagine at 87, O-palmitoyl-L-serine at 209, N4-glycosyl-L-asparagine at 298}, LRP6 {O-phospho-L-threonine at 1479}, DVL, FZD5
PMID: 19107203, 19309792
Followed by: step 9

Step 9: Complex assembly
Reaction: WNT3A/LRP6/FZD5/DVL {active, form 3} [integral to membrane] + Axin1/GSK3 [cytoplasm] => WNT3A/LRP6/FZD5/DVL/Axin1/GSK3 {active, form 2} [integral to membrane]
Where:
  WNT3A/LRP6/FZD5/DVL/Axin1/GSK3 {active, form 2} = complex of Axin1, WNT3A {S-palmitoyl-L-cysteine at 77, N4-glycosyl-L-asparagine at 87, O-palmitoyl-L-serine at 209, N4-glycosyl-L-asparagine at 298}, LRP6 {O-phospho-L-threonine at 1479}, GSK3 {active}, DVL, FZD5
PMID: 19107203, 19309792
Followed by: step 10

Step 10
Reaction: WNT3A/LRP6/FZD5/DVL/Axin1/GSK3 {active, form 2} => WNT3A/LRP6/FZD5/DVL/Axin1/GSK3 {active, form 5}
Compartment: integral to membrane
Where:
  WNT3A/LRP6/FZD5/DVL/Axin1/GSK3 {active, form 5} = complex of Axin1, WNT3A {S-palmitoyl-L-cysteine at 77, N4-glycosyl-L-asparagine at 87, O-palmitoyl-L-serine at 209, N4-glycosyl-L-asparagine at 298}, LRP6 {O-phospho-L-threonine at 1479, O-phospho-L-serine at 1490}, GSK3 {active}, DVL, FZD5
PMID: 19107203, 19309792, 16341017
Followed by: step 11

Step 11
Reaction: WNT3A/LRP6/FZD5/DVL/Axin1/GSK3 {active, form 5} => WNT3A/LRP6/FZD5/DVL/Axin1/GSK3 {active, form 4}
Compartment: integral to membrane
Enzyme or catalyst: CK1 gamma (CSNK1G1) {active} [membrane raft]
Where:
  WNT3A/LRP6/FZD5/DVL/Axin1/GSK3 {active, form 4} = complex of Axin1, WNT3A {S-palmitoyl-L-cysteine at 77, N4-glycosyl-L-asparagine at 87, O-palmitoyl-L-serine at 209, N4-glycosyl-L-asparagine at 298}, LRP6 {O-phospho-L-threonine at 1479, O-phospho-L-serine at 1490, O-phospho-L-threonine at 1493}, GSK3 {active}, DVL, FZD5
PMID: 19107203, 19309792, 16341017
Followed by: step 12

Step 12
Reaction: WNT3A/LRP6/FZD5/DVL/Axin1/GSK3 {active, form 6} => WNT3A/LRP6/FZD5/DVL/Axin1/GSK3 {active, form 7}
Compartment: signalosome
Enzyme or catalyst: WNT3A/LRP6/FZD5/DVL/Axin1/GSK3 {active, form 4} [integral to membrane]
Where:
  WNT3A/LRP6/FZD5/DVL/Axin1/GSK3 {active, form 7} = complex of Axin1, WNT3A {S-palmitoyl-L-cysteine at 77, N4-glycosyl-L-asparagine at 87, O-palmitoyl-L-serine at 209, N4-glycosyl-L-asparagine at 298}, LRP6, GSK3 {inactive}, DVL, FZD5
  GSK3 {inactive} = any of GSK3beta, GSK3alpha
PMID: 19107203

Step 13
Reaction: PIP4K2A (PI4K2A) => PIP4K2A (PI4K2A) {active} [plasma membrane]
Enzyme or catalyst: WNT3A/LRP6/FZD5/DVL {active, form 2} [integral to membrane]
PMID: 19561074, 18772438
Followed by: step 14

Step 14
Reaction: PI => PI-4-P [plasma membrane]
Enzyme or catalyst: PIP4K2A (PI4K2A) {active} [plasma membrane]
PMID: 19561074
Followed by: step 15

Step 15
Reaction: PI-4-P => PI-4-5-P2
Compartment: plasma membrane
Enzyme or catalyst: PIP5K1B {active}
PMID: 19561074, 18772438
Followed by: step 16

Step 16
Reaction: WNT3A/LRP6/FZD5/DVL {active, form 2} => WNT3A/LRP6/FZD5/DVL {active, form 1}
Compartment: integral to membrane
Enzyme or catalyst: PI-4-5-P2 [plasma membrane]
Where:
  WNT3A/LRP6/FZD5/DVL {active, form 1} = complex of WNT3A {S-palmitoyl-L-cysteine at 77, N4-glycosyl-L-asparagine at 87, O-palmitoyl-L-serine at 209, N4-glycosyl-L-asparagine at 298}, DVL, LRP6 {O-phospho-L-threonine at 1479, O-phospho-L-serine at 1490}, FZD5
PMID: 19561074, 18772438
Followed by: step 17, step 23

Step 17
Inhibited by: WNT3A/LRP6/FZD5/DVL {active, form 1} [integral to membrane]
PMID: 19801552

Step 18
Reaction: WNT3A/FZD5/LRP6 => WNT3A/LRP6/FZD5 {active, form 1}
Compartment: integral to membrane
Enzyme or catalyst: GRK5-GRK6 {active}
Where:
  WNT3A/FZD5/LRP6 = complex of WNT3A {S-palmitoyl-L-cysteine at 77, N4-glycosyl-L-asparagine at 87, O-palmitoyl-L-serine at 209, N4-glycosyl-L-asparagine at 298}, LRP6, FZD5
  WNT3A/LRP6/FZD5 {active, form 1} = complex of WNT3A {S-palmitoyl-L-cysteine at 77, N4-glycosyl-L-asparagine at 87, O-palmitoyl-L-serine at 209, N4-glycosyl-L-asparagine at 298}, LRP6 {O-phospho-L-serine at 1490}, FZD5
PMID: 19801552
Followed by: step 19

Step 19
Reaction: WNT3A/LRP6/FZD5 {active, form 1} => WNT3A/LRP6/FZD5 {active, form 2}
Compartment: integral to membrane
Enzyme or catalyst: CK1 gamma (CSNK1G1) {active} [membrane raft]
Where:
  WNT3A/LRP6/FZD5 {active, form 2} = complex of LRP6 {O-phospho-L-serine at 1490, O-phospho-L-threonine at 1493}, WNT3A {S-palmitoyl-L-cysteine at 77, N4-glycosyl-L-asparagine at 87, O-palmitoyl-L-serine at 209, N4-glycosyl-L-asparagine at 298}, FZD5
PMID: 16341017
Followed by: step 20, step 26

Step 20
Inhibited by: WNT3A/LRP6/FZD5 {active, form 2} [integral to membrane]
PMID: 19061640, 16303557, 15327768, 11834740, 10684251, 10421629, 10196136, 12554650

Step 21
Reaction: PP2A B56alpha (PPP2R5A) => PP2A B56alpha (PPP2R5A) {active}
Enzyme or catalyst: WNT3A/FZD5/LRP6 {active} [integral to membrane]
PMID: 19556239
Followed by: step 22

Step 22: Complex assembly
Reaction: Axin1/APC/GSK3/beta catenin {form 1} => Axin1/APC/GSK3/beta catenin {form 2} + beta catenin (CTNNB1)
Compartment: cytoplasm
Enzyme or catalyst: PP2A B56alpha (PPP2R5A) {active}
Where:
  Axin1/APC/GSK3/beta catenin {form 1} = complex of GSK3 {active}, beta catenin (CTNNB1) {O-phospho-L-serine at 33, O-phospho-L-serine at 37, O-phospho-L-threonine at 41, O-phospho-L-serine at 45}, Axin1, APC {phosphorylated residue}
  Axin1/APC/GSK3/beta catenin {form 2} = complex of Axin1, beta catenin (CTNNB1) {O-phospho-L-serine at 45}, GSK3 {active}, APC {phosphorylated residue}
PMID: 19556239, 11751573
Followed by: step 23, step 24, step 25, step 26

Step 23: Complex assembly
Reaction: WNT3A/LRP6/FZD5/DVL {active, form 1} [integral to membrane] + Axin1/APC/GSK3/beta catenin {form 2} [cytoplasm] => WNT3A/LRP6/FZD5/DVL/Axin1/GSK3 {active, form 1} [integral to membrane] + APC + beta catenin (CTNNB1) [cytoplasm]
Where:
  WNT3A/LRP6/FZD5/DVL/Axin1/GSK3 {active, form 1} = complex of GSK3, Axin1, WNT3A {S-palmitoyl-L-cysteine at 77, N4-glycosyl-L-asparagine at 87, O-palmitoyl-L-serine at 209, N4-glycosyl-L-asparagine at 298}, LRP6 {O-phospho-L-threonine at 1479, O-phospho-L-serine at 1490}, DVL, FZD5
PMID: 12000790, 14966280, 10023673, 9482734

Step 24: Complex assembly
Inputs: Axin1/APC/GSK3/beta catenin {form 2}
Compartment: cytoplasm

Step 25: Complex assembly
Reaction: Axin1/APC/GSK3/beta catenin {form 2} [cytoplasm] + WNT3A/LRP6/FZD5/DVL/Axin1/GSK3 {active, form 3} [signalosome] => WNT3A/LRP6/FZD5/DVL/Axin1/GSK3/Axin1/GSK3 {active} [signalosome] + APC + beta catenin (CTNNB1) [cytoplasm]
Where:
  WNT3A/LRP6/FZD5/DVL/Axin1/GSK3/Axin1/GSK3 {active} = complex of WNT3A {S-palmitoyl-L-cysteine at 77, N4-glycosyl-L-asparagine at 87, O-palmitoyl-L-serine at 209, N4-glycosyl-L-asparagine at 298}, 2 Axin1, LRP6 {O-phospho-L-serine at 1490, O-phospho-L-threonine at 1493}, 2 GSK3 {active}, DVL, FZD5
PMID: 12000790, 14966280, 10023673, 9482734

Step 26: Complex assembly
Reaction: WNT3A/LRP6/FZD5 {active, form 2} [integral to membrane] + Axin1/APC/GSK3/beta catenin {form 2} [cytoplasm] => APC + WNT3A/LRP6/FZD5/Axin1/GSK3 {active} [integral to membrane] + beta catenin (CTNNB1) [cytoplasm]
Where:
  WNT3A/LRP6/FZD5/Axin1/GSK3 {active} = complex of GSK3, WNT3A {S-palmitoyl-L-cysteine at 77, N4-glycosyl-L-asparagine at 87, O-palmitoyl-L-serine at 209, N4-glycosyl-L-asparagine at 298}, Axin1, LRP6 {O-phospho-L-serine at 1490, O-phospho-L-threonine at 1493}, FZD5
PMID: 12000790, 14966280, 10023673, 9482734

Step 27: Transport
Reaction: beta catenin (CTNNB1) [cytoplasm] => beta catenin (CTNNB1) [nucleus]
PMID: 11751573, 15024404
Followed by: step 28, step 29

Step 28: Transport
Reaction: beta catenin (CTNNB1) [nucleus] => beta catenin (CTNNB1) [cytoplasm]
Enzyme or catalyst: RanBP3
PMID: 16314428

Step 29
Inputs: beta catenin (CTNNB1)
Compartment: nucleus

Step 30: Transport with reaction
Reaction: WNT3A/FZD5/LRP6 [integral to membrane] => WNT3A/FZD5/LRP6 {active} [membrane raft]
Enzyme or catalyst: Caveolin-1 (CAV1)
PMID: 16890161

Step 31: Complex assembly
Reaction: NKD2 {myristoylated residue} [plasma membrane] + DVL [cytoplasm] => NKD2/DVL [plasma membrane]
Where:
  NKD2/DVL = complex of NKD2 {myristoylated residue}, DVL
PMID: 20177058, 11274398

Step 32: Complex assembly
Reaction: KLHL12/Cul3 + DVL [cytoplasm] => KLHL12/Cul3/DVL
Where:
  KLHL12/Cul3 = complex of KLHL12, Cul3
  KLHL12/Cul3/DVL = complex of DVL, KLHL12, Cul3
PMID: 16547521

Genes (21): APC, AXIN1, CAV1, CSNK1G1, CTNNB1, CUL3, DVL1, DVL2, DVL3, FZD5, GRK5, GSK3A, GSK3B, KLHL12, LRP6, NKD2, PI4K2A, PIP5K1B, PPP2R5A, RANBP3, WNT3A

Name of the pathway: Canonical Wnt signaling pathway
NCI-Nature Pathway Interaction Database wnt_canonical_pathway